A KEGG ortholog group

Pathways
  Oxidative phosphorylation (map00190)
  Metabolic pathways (map01100)
  Two-component system (map02020)

Modules
  Cytochrome bd ubiquinol oxidase (M00153)

Functional classification
  Enzymes > 7. Translocases > 7.1  Catalysing the translocation of protons > 7.1.1  Linked to oxidoreductase reactions > 7.1.1.7  quinol oxidase (electrogenic, proton-motive force generating)

The ortholog described above: cytochrome bd-I ubiquinol oxidase subunit X
KEGG ortholog K00424
Symbol: cydX
EC: 7.1.1.7

Genes in model organisms
  Escherichia coli K-12 MG1655: cydX

Cross-references
  COG: COG4890
  TC: 3.D.4.3

References
  Sun YH et al. The small protein CydX is required for function of cytochrome bd oxidase in Brucella abortus. Front Cell Infect Microbiol 2:47 (2012) doi:10.3389/fcimb.2012.00047
  VanOrsdel CE et al. The Escherichia coli CydX protein is a member of the CydAB cytochrome bd oxidase complex and is required for cytochrome bd oxidase activity. J Bacteriol 195:3640-50 (2013) doi:10.1128/JB.00324-13
